Fradiomycin sulfate and betamethasone sodium phosphate
KEGG drug D04246
Also called: Rinderon A (TN)

Properties:
* Component: Fradiomycin sulfate, Betamethasone sodium phosphate

Efficacy:
* Antibacterial, Anti-inflammatory

Classification:
* Anatomical Therapeutic Chemical (ATC) classification > S SENSORY ORGANS > S01 OPHTHALMOLOGICALS > S01C ANTIINFLAMMATORY AGENTS AND ANTIINFECTIVES IN COMBINATION > S01CA Corticosteroids and antiinfectives in combination > S01CA05 Betamethasone and antiinfectives
* Anatomical Therapeutic Chemical (ATC) classification > S SENSORY ORGANS > S03 OPHTHALMOLOGICAL AND OTOLOGICAL PREPARATIONS > S03C CORTICOSTEROIDS AND ANTIINFECTIVES IN COMBINATION > S03CA Corticosteroids and antiinfectives in combination > S03CA06 Betamethasone and antiinfectives
* Therapeutic category of drugs in Japan > 1  Agents affecting nervous system and sensory organs > 13  Agents affecting sensory organs > 131  Ophthalmic agents > 1319  Others
* Therapeutic category of drugs in Japan > 1  Agents affecting nervous system and sensory organs > 13  Agents affecting sensory organs > 132  Otic and nasal agents > 1329  Others
* Antimicrobials > Antibacterials > Protein biosynthesis inhibitor > Aminoglycoside

Comment:
* Therapeutic category: 1319 1329
* ATC code: S01CA05 S03CA06
* Product: D04246<JP>

Cross-references:
* PubChem: 17398032
